Glycerol fermenation to 1,3-propanediol (SEED subsystem)

A scenario is the conversion of a defined substrate into a defined product. Each reaction list is pooled over the scenarios named above it and their alternative paths, so a single conversion may use only some of its reactions.

Scenario: Glycerol to 13Propanediol
  Glycerol => H2O + 3-Hydroxypropanal (EC 4.2.1.30)
  NAD + 1,3-Propanediol <=> NADH + H+ + 3-Hydroxypropanal (EC 1.1.1.202)